# DnaJ homolog subfamily B member 12
KEGG ortholog K09518
Symbol: DNAJB12

[Pathways]
Protein processing in endoplasmic reticulum (map04141)

[Functional classification]
KEGG Orthology (KO) > Brite Hierarchies > Protein families: genetic information processing > Chaperones and folding catalysts
Chaperones and folding catalysts > Heat shock proteins > HSP40 / DNAJ

[Genes in model organisms]
Homo sapiens (human): DNAJB12
Mus musculus (house mouse): Dnajb12
Drosophila melanogaster (fruit fly): CG30156, CG3061
Caenorhabditis elegans (nematode): dnj-1
Saccharomyces cerevisiae (budding yeast): HLJ1
Arabidopsis thaliana (thale cress): AT3G57340, AT5G05750, AT5G49060
Rattus norvegicus (rat): Dnajb12
Danio rerio (zebrafish): dnajb12a
Schizosaccharomyces pombe (fission yeast): SPOM_SPBC17A3.05C
Oryza sativa japonica (Japanese rice): 4324566, 4338551

[References]
Ohtsuka K and Hata M. Mammalian HSP40/DNAJ homologs: cloning of novel cDNAs and a proposal for their classification and nomenclature. Cell Stress Chaperones 5:98-112 (2000) doi:10.1379/1466-1268(2000)005<0098:mhdhco>2.0.co;2
